Left side:
- 3-oxooctadecanoyl-CoA [3-oxooctadecanoyl-CoA(4−)]: CHEBI:71407; formula C39H64N7O18P3S, charge -4; SMILES CCCCCCCCCCCCCCCC(=O)CC(=O)SCCNC(=O)CCNC(=O)[C@H](O)C(C)(C)COP(=O)([O-])OP(=O)([O-])OC[C@H]1O[C@@H](n2cnc3c(N)ncnc32)[C@H](O)[C@@H]1OP(=O)([O-])[O-]
- NADPH [NADPH(4−)]: CHEBI:57783; formula C21H26N7O17P3, charge -4; SMILES NC(=O)C1=CN([C@@H]2O[C@H](COP(=O)([O-])OP(=O)([O-])OC[C@H]3O[C@@H](n4cnc5c(N)ncnc54)[C@H](OP(=O)([O-])[O-])[C@@H]3O)[C@@H](O)[C@H]2O)C=CC1
- H(+) [hydron]: CHEBI:15378; formula H, charge 1; SMILES [H+]
Right side:
- (3R)-hydroxyoctadecanoyl-CoA [(R)-3-hydroxystearoyl-CoA(4−)]: CHEBI:76374; formula C39H66N7O18P3S, charge -4; SMILES CCCCCCCCCCCCCCC[C@@H](O)CC(=O)SCCNC(=O)CCNC(=O)[C@H](O)C(C)(C)COP(=O)([O-])OP(=O)([O-])OC[C@H]1O[C@@H](n2cnc3c(N)ncnc32)[C@H](O)[C@@H]1OP(=O)([O-])[O-]
- NADP(+) [NADP(3−)]: CHEBI:58349; formula C21H25N7O17P3, charge -3; SMILES NC(=O)c1ccc[n+]([C@@H]2O[C@H](COP(=O)([O-])OP(=O)([O-])OC[C@H]3O[C@@H](n4cnc5c(N)ncnc54)[C@H](OP(=O)([O-])[O-])[C@@H]3O)[C@@H](O)[C@H]2O)c1
Reaction SMILES (left to right): CCCCCCCCCCCCCCCC(=O)CC(=O)SCCNC(=O)CCNC(=O)[C@H](O)C(C)(C)COP(=O)([O-])OP(=O)([O-])OC[C@H]1O[C@@H](N2C=NC3=C2N=CN=C3N)[C@H](O)[C@@H]1OP(=O)([O-])[O-].NC(=O)C1=CN([C@@H]2O[C@H](COP(=O)([O-])OP(=O)([O-])OC[C@H]3O[C@@H](N4C=NC5=C4N=CN=C5N)[C@H](OP(=O)([O-])[O-])[C@@H]3O)[C@@H](O)[C@H]2O)C=CC1.[H+]>>CCCCCCCCCCCCCCC[C@@H](O)CC(=O)SCCNC(=O)CCNC(=O)[C@H](O)C(C)(C)COP(=O)([O-])OP(=O)([O-])OC[C@H]1O[C@@H](N2C=NC3=C2N=CN=C3N)[C@H](O)[C@@H]1OP(=O)([O-])[O-].NC(=O)C1=CC=C[N+]([C@@H]2O[C@H](COP(=O)([O-])OP(=O)([O-])OC[C@H]3O[C@@H](N4C=NC5=C4N=CN=C5N)[C@H](OP(=O)([O-])[O-])[C@@H]3O)[C@@H](O)[C@H]2O)=C1
Status: approved, chemically balanced.

Enzymes curated in Swiss-Prot (8 proteins, 8 organisms):
- Homo sapiens (Human): HSD17B12, Very-long-chain 3-oxoacyl-CoA reductase (Q53GQ0; experimental; PMID:12482854)
- Mus musculus (Mouse): Hsd17b12, Very-long-chain 3-oxoacyl-CoA reductase (O70503; experimental; PMID:12482854)
- Saccharomyces cerevisiae (strain ATCC 204508 / S288c) (Baker's yeast): IFA38, Very-long-chain 3-oxoacyl-CoA reductase (P38286; physiological direction left-to-right; experimental; PMID:12087109, PMID:25003994, PMID:17719544)
- Anas platyrhynchos (Mallard) (Anas boschas): HSD17B12, Very-long-chain 3-oxoacyl-CoA reductase (O57314; by similarity)
- Bos taurus (Bovine): HSD17B12, Very-long-chain 3-oxoacyl-CoA reductase (Q5E9H7; by similarity)
- Macaca fascicularis (Crab-eating macaque) (Cynomolgus monkey): HSD17B12, Very-long-chain 3-oxoacyl-CoA reductase (Q4R5G7; by similarity)
- Rattus norvegicus (Rat): Hsd17b12, Very-long-chain 3-oxoacyl-CoA reductase (Q6P7R8; by similarity)
- Xenopus tropicalis (Western clawed frog) (Silurana tropicalis): hsd17b12, Very-long-chain 3-oxoacyl-CoA reductase (Q28IU1; by similarity)

Literature: PMID:12482854, PMID:25003994

These participants make up RHEA:39151: 3-oxooctadecanoyl-CoA + NADPH + H(+) = (3R)-hydroxyoctadecanoyl-CoA + NADP(+)
Gene Ontology function: GO:0018454 acetoacetyl-CoA reductase activity
Specific form of: 3-hydroxyoctadecanoyl-CoA + NADP(+) = 3-oxooctadecanoyl-CoA + NADPH + H(+) (RHEA:35299); a long-chain (3R)-hydroxyacyl-CoA + NADP(+) = a long-chain 3-oxo-fatty acyl-CoA + NADPH + H(+) (RHEA:87639)
